Organism: Acidiphilium cryptum (strain JF-5)

Sub-pathway: sn-glycerol 3-phosphate from glycerol
Step 1 of 1: Glycerol kinase, gene glpK (Acry_2384), UniProt A5G146, EC 2.7.1.30
  glycerol + ATP = sn-glycerol 3-phosphate + ADP + H(+) [RHEA:21644]
  Regulation: Inhibited by fructose 1,6-bisphosphate (FBP).
  Evidence for the pathway: by sequence model

Pathway: glycerol degradation via glycerol kinase pathway (polyol metabolism) in Acidiphilium cryptum (strain JF-5).
